Pathway: tRNA modification
Organism: Francisella tularensis subsp. holarctica (strain FTNF002-00 / FTA)

Class: tRNA modification

Member: tRNA-cytidine(32) 2-sulfurtransferase 1, gene ttcA1 (FTA_0803), UniProt A7NBC6, EC 2.8.1.-
  cytidine(32) in tRNA + S-sulfanyl-L-cysteinyl-[cysteine desulfurase] + AH2 + ATP => 2-thiocytidine(32) in tRNA + L-cysteinyl-[cysteine desulfurase] + A + AMP + diphosphate + H(+) [RHEA:57048]
  Cofactors: Mg(2+), [4Fe-4S] cluster
  Location: Cytoplasm
  Function: Catalyzes the ATP-dependent 2-thiolation of cytidine in position 32 of tRNA, to form 2-thiocytidine (s(2)C32). The sulfur atoms are provided by the cysteine/cysteine desulfurase (IscS) system.
  Evidence for the pathway: by sequence model
Member: tRNA-cytidine(32) 2-sulfurtransferase 2, gene ttcA2 (FTA_1103), UniProt A7NC76, EC 2.8.1.-
  cytidine(32) in tRNA + S-sulfanyl-L-cysteinyl-[cysteine desulfurase] + AH2 + ATP => 2-thiocytidine(32) in tRNA + L-cysteinyl-[cysteine desulfurase] + A + AMP + diphosphate + H(+) [RHEA:57048]
  Cofactors: Mg(2+), [4Fe-4S] cluster
  Location: Cytoplasm
  Function: Catalyzes the ATP-dependent 2-thiolation of cytidine in position 32 of tRNA, to form 2-thiocytidine (s(2)C32). The sulfur atoms are provided by the cysteine/cysteine desulfurase (IscS) system.
  Evidence for the pathway: by sequence model
